NFKB signaling pathway in the pathogenesis of reflux esophagitis and BE
Signaling Pathways in the Pathogenesis of Barrett’s Esophagus and Esophageal Adenocarcinoma. Ksenia Maslenkina, et al. Int J Mol Sci. 2023 Jun;24(11). PMC10253447, F4

NF-κB signaling pathway in the pathogenesis of reflux esophagitis and BE. Blue arrows indicate positive regulation of a signaling pathway

Candidate Homo sapiens genes, from OCR of the figure and alias matching: CHUK, IKBKB, IKBKG, IKBKE, TBK1, EPAS1, NFKBIA, RELA, SYT1, GORASP1, WNK1, NFKB1, CXCL8, TNF, IL1A, IL1B
